Extraction of mRNA from stalled ribosomes by the SKI complex, leading to recruitment of the PELO-HBS1L complex that binds to stalled ribosomes, followed by ribosome dissociation by ABCE1 (Human)
GO-CAM causal activity model. Organism: Homo sapiens.
Gene products: ABCE1, HBS1L, PELO

Steps, upstream to downstream:
1. 3'-5' RNA helicase activity, enabled by Ski complex [direct assay: PMID 32006463]
   occurs in: cytosolic ribosome [PMID 32006463]
   part of: nuclear-transcribed mRNA catabolic process, 3'-5' exonucleolytic nonsense-mediated decay (part of rescue of stalled cytosolic ribosome) [PMID 32006463]
   directly positively regulates (+) step 2 (HBS1L GTPase activity) [direct assay: PMID 32006463]

2. GTPase activity, enabled by HBS1L [sequence similarity: PMID 20947765]
   occurs in: cytosolic ribosome [PMID 27863242]
   part of: nuclear-transcribed mRNA catabolic process, no-go decay (part of rescue of stalled cytosolic ribosome) [PMID 27863242]
   directly positively regulates (+) step 3 (PELO stalled ribosome sensor activity) [sequence similarity: PMID 20947765]

3. stalled ribosome sensor activity, enabled by PELO [direct assay: PMID 27863242]
   occurs in: cytosolic ribosome [PMID 27863242]
   part of: nuclear-transcribed mRNA catabolic process, no-go decay (part of rescue of stalled cytosolic ribosome) [PMID 27863242]
   directly positively regulates (+) step 4 (ABCE1 ribonucleoside triphosphate phosphatase activity) [direct assay: PMID 27863242]

4. ribonucleoside triphosphate phosphatase activity, enabled by ABCE1 [direct assay: PMID 20122402]
   occurs in: cytosolic ribosome [PMID 21448132]
   part of: ribosome disassembly (part of rescue of stalled cytosolic ribosome) [PMID 21448132]